MNXR201303: reaction in the MetaNetX namespace

Reaction: UDP (MNXM1102128) + N(4)-{beta-D-GlcNAc-(1->2)-[beta-D-GlcNAc-(1->4)]-alpha-D-Man-(1->3)-beta-D-Man-(1->4)-beta-D-GlcNAc-(1->4)-beta-D-GlcNAc}-asparaginyl-[protein] (MNXM1563305) = UDP-N-acetyl-alpha-D-glucosamine (MNXM1104529) + N(4)-{beta-D-GlcNAc-(1->2)-alpha-D-Man-(1->3)-beta-D-Man-(1->4)-beta-D-GlcNAc-(1->4)-beta-D-GlcNAc}-asparaginyl-[protein] (MNXM1563304)
Not balanced or not checked.
Compounds:
- UDP (MNXM1102128; chebi:58223), C9H11N2O12P2, charge -3, SMILES O=C1C=CN([C@@H]2O[C@H](COP(=O)([O-])OP(=O)([O-])[O-])[C@@H](O)[C@H]2O)C(=O)N1
- N(4)-{beta-D-GlcNAc-(1->2)-[beta-D-GlcNAc-(1->4)]-alpha-D-Man-(1->3)-beta-D-Man-(1->4)-beta-D-GlcNAc-(1->4)-beta-D-GlcNAc}-asparaginyl-[protein] (MNXM1563305; rheaG:17742)
- UDP-N-acetyl-alpha-D-glucosamine (MNXM1104529; chebi:57705), C17H25N3O17P2, charge -2, SMILES CC(=O)N[C@H]1[C@@H](OP(=O)([O-])OP(=O)([O-])OC[C@H]2O[C@@H](N3C=CC(=O)NC3=O)[C@H](O)[C@@H]2O)O[C@H](CO)[C@@H](O)[C@@H]1O
- N(4)-{beta-D-GlcNAc-(1->2)-alpha-D-Man-(1->3)-beta-D-Man-(1->4)-beta-D-GlcNAc-(1->4)-beta-D-GlcNAc}-asparaginyl-[protein] (MNXM1563304; rheaG:17741)

The same reaction in each source database:
- Rhea 69635: N(4)-{beta-D-GlcNAc-(1->2)-alpha-D-Man-(1->3)-beta-D-Man-(1->4)-beta-D-GlcNAc-(1->4)-beta-D-GlcNAc}-asparaginyl-[protein] + UDP-N-acetyl-alpha-D-glucosamine = N(4)-{beta-D-GlcNAc-(1->2)-[beta-D-GlcNAc-(1->4)]-alpha-D-Man-(1->3)-beta-D-Man-(1->4)-beta-D-GlcNAc-(1->4)-beta-D-GlcNAc}-asparaginyl-[protein] + UDP + H(+)
